MNXR114807: 3-vinylbacteriochlorophyllide d 3(1)-hydratase

Reaction: 12-ethyl-8-isobutyl-3-vinylbacteriochlorophyllide d (MNXM162618) + H(+) (MNXM1) + H2O (WATER) = 12-Ethyl-8-isobutylbacteriochlorophyllide d (MNXM163108)
Mass and charge balanced.
EC numbers: 4.2.1.169 (3-vinylbacteriochlorophyllide d 3(1)-hydratase)

The same reaction in each source database:
- KEGG R11513: 12-Ethyl-8-isobutyl-3-vinylbacteriochlorophyllide d + H2O <=> 12-Ethyl-8-isobutylbacteriochlorophyllide d
- MetaCyc RXN-17433: 12-ethyl-8-isobutylbacteriochlorophyllide d <= 12-ethyl-8-isobutyl-3-vinylbacteriochlorophyllide d + H2O
